Srsf5: innate immunity interactions
Curated in InnateDB. Organism: Mus musculus.

Complex of 291 interactors (physical association; G3bp1 rna, Mug1 rna, Sepsecs rna, Kif24 rna, Rtn3 rna, Tmem210 rna, Bpifb5 rna, Bcas1 rna, Mamld1 rna, 4933411K16Rik rna, Mfge8 rna, Tead3 rna, Cope rna, P4htm rna, Dnttip1 rna, Rab11fip2 rna, Dnajc10 rna, Src rna, Fbxo28 rna, Fstl4 rna, Mrpl15 rna, Zc3h10 rna, Mob3b rna, Mt4 rna, Bdkrb1 rna, Hmox1 rna, 6030452D12Rik rna, Ubr3 rna, Ikbke rna, Ctnna1 rna, Dcaf7 rna, Kndc1 rna, Camk1g rna, Dcaf5 rna, Hira rna, Ranbp2 rna, Kpnb1 rna, Mink1 rna, BC025446 rna, 1700019G17Rik rna, Ddx17 rna, Taar9 rna, Pgf rna, Mapk8ip2 rna, Rps2 rna, Slc25a4 rna, Chid1 rna, Slc25a1 rna, Pycrl rna, Tmprss3 rna, Gm6460 rna, Draxin rna, Tnxb rna, Fus rna, Rangap1 rna, Stk17b rna, Gtpbp6 rna, Fgfr4 rna, Miox rna, 2310061C15Rik rna, Tnrc6c rna, Nlrc5 rna, Epn1 rna, Dlst rna, Neu1 rna, Asb13 rna, Rere rna, Luc7l2 rna, Srsf1 rna, Ccnc rna, Ebf4 rna, Chd4 rna, Mknk2 rna, Hadh rna, Scarf2 rna, 2310036O22Rik rna, Acsf2 rna, Cxcr4 rna, Ddi2 rna, Mtch2 rna, Zfp692 rna, Ifngr2 rna, March6 rna, Rundc3a rna, Snhg3 rna, Kpna2 rna, Sox15 rna, BC005537 rna, Hdac10 rna, Pcsk7 rna, Npm3 rna, Pfkl rna, Gabarap rna, Serpina10 rna, Ddx51 rna, Sdk2 rna, Csnk1g2 rna, Pi4ka rna, Rnf115 rna, Sumo3 rna, Gnpat rna, Masp2 rna, Tbrg4 rna, Vamp2 rna, Sdf2l1 rna, Alg9 rna, Cth rna, Parvg rna, Tssk5 rna, Sh3rf1 rna, Zranb2 rna, Sec24c rna, Recql5 rna, Psmd6 rna, Parl rna, Rsl24d1 rna, Rnf5 rna, Mdn1 rna, Rab4b rna, Rexo1 rna, Thumpd3 rna, Atp13a2 rna, Pou2af1 rna, Timm23 rna, Chd3 rna, Tmbim6 rna, Ifrd2 rna, Srsf5 rna, Gnas rna, Smg5 rna, Hnrnpab rna, Mal rna, Pex19 rna, Srpr rna, Rnf4 rna, Olfr1163 rna, Traf2 rna, Bap1 rna, Aspa rna, Shisa5 rna, Acaca rna, Ddx50 rna, Olfr684 rna, Rbx1 rna, Coq6 rna, Dtnb rna, Eif4g1 rna, Morc2a rna, Opn5 rna, Anapc2 rna, Lrrc33 rna, Rabggtb rna, Pdia6 rna, Tcf3 rna, Glt8d1 rna, Wdr61 rna, Inhbb rna, Adnp2 rna, Ilf3 rna, Ubp1 rna, Ranbp3 rna, R3hdm1 rna, Mcm7 rna, Xrn2 rna, Hiat1 rna, Mcm4 rna, Pa2g4 rna, P2rx4 rna, Dand5 rna, Slc29a1 rna, Elovl1 rna, Ccna2 rna, Rbm38 rna, Dtymk rna, Appbp2 rna, ORF61 rna, Mef2d rna, Mkrn1 rna, Tkt rna, Ddx49 rna, Dgkz rna, Amy1 rna, Nat10 rna, Ankzf1 rna, Cabin1 rna, Ptp4a2 rna, Lactb2 rna, Pml rna, Imp3 rna, Polr2d rna, Bst2 rna, Emd rna, 2010204K13Rik rna, D4Wsu53e rna, Lrrc71 rna, Rcl1 rna, Arhgap23 rna, Ahcy rna, Bhlhe40 rna, Cyb5r1 rna, Bag3 rna, Ivns1abp rna, Lphn1 rna, Ak2 rna, Spcs3 rna, Tug1 rna, Nedd8 rna, B4galt1 rna, Pitpnm2 rna, 2410001C21Rik rna, Actc1 rna, Rasal1 rna, Rnf123 rna, TDPOZ1 rna, 1300001I01Rik rna, Xrcc6bp1 rna, Rer1 rna, Cyb5b rna, Pcnp rna, Stmn1 rna, Nup62 rna, Gna11 rna, Ncapd2 rna, Dpp7 rna, Vipas39 rna, Arfgap1 rna, Cd72 rna, Mll2 rna, Klhdc2 rna, Mll3 rna, Rmnd1 rna, 2810008D09Rik rna, Wdr77 rna, Slc35c2 rna, Tlk2 rna, Pdcd6 rna, Irf3 rna, Rgl2 rna, Rrnad1 rna, Clk1 rna, BC005624 rna, Zcchc17 rna, Fermt3 rna, Dync1li1 rna, Ing4 rna, Ace rna, Mettl22 rna, Tef rna, Dnaja3 rna, Pafah1b3 rna, Pdcd11 rna, Atp2a1 rna, Sall1 rna, Ctsa rna, Atg4d rna, Rbm6 rna, Slc25a12 rna, Psmb7 rna, Dctn2 rna, Ino80 rna, Chtop rna, Fbxl3 rna, Bmi1 rna, Csnk1d rna, Arl1 rna, Clcn4-2 rna, Tuba3a rna, Oxct1 rna, Trim25 rna, Tbc1d23 rna, Pnp rna, Mbtd1 rna, Trim11 rna, Akt3 rna, Kif1c rna, Prpsap1 rna, Smap2 rna, Larp1 rna, Olfr456 rna, Supt4h1 rna, Spata2 rna, Uhrf1bp1l rna, Sae1 rna). rna immunoprecipitation, B cell, spleen, PMID 23553835